EC 2.1.1.5: betaine-homocysteine S-methyltransferase (BRENDA) (part 1 of 4)
Reaction: betaine + L-homocysteine = dimethylglycine + L-methionine
Class: Transferases > Transferring one-carbon groups > Methyltransferases
Synonyms: betaine homocysteine methyltransferase, betaine homocysteine methyltransferase-1, betaine homocysteine S-methyltransferase, betaine-homocysteine methyltransferase, betaine-homocysteine S-methyltransferase, betaine-homocysteine S-methyltransferase 2, betaine-homocysteine S-methyltransferase-2, betaine-homocysteine transmethylase, betaine:homocysteine methyltransferase, betaine:homocysteine S-methyltransferase, BHMT, BHMT-1, BHMT-2, BHMT1, BHMT2, methyltransferase, betaine-homocysteine
BRENDA pathways: methionine metabolism
KEGG pathways: Cysteine and methionine metabolism; Glycine, serine and threonine metabolism
MetaCyc pathways: L-methionine salvage from L-homocysteine; S-methyl-L-methionine cycle; glycine betaine degradation I; glycine betaine degradation II (mammalian)

Protein:
- Gallus gallus, Homo sapiens, Equus caballus, Rattus norvegicus, Rattus norvegicus Sprague-Dawley, Aphanothece halophytica, Sus scrofa, Cavia porcellus, Macaca mulatta, Mesocricetus auratus, Ovis aries, Mus musculus, Bos taurus [Wang 1991, Skiba 1987, Finkelstein 1972, Skiba 1982, Lee 1992, Finkelstein 1984, Awad 1983, Finkelstein 1974, Gonzalez 2002, Bose 2001, Millian 1998, Emmert 1996, Breksa 1999, Incharoensakdi 2000, Waditee 2001, Bose 2002, Delgado-Reyes 2001, Breksa 2002, Delgado-Reyes 2005, Garrido 2005, Forestier 2003, Ichikawa 2004, Ratnam 2006, Nieman 2006, Sparks 2006]
- further papers [Pajares 2006, Jiracek 2006, Slow 2006, Pillai 2006, Ji 2008, Castro 2008, Szegedi 2008, Ananth 2007, Li 2008, Mercer 2008, Kharbanda 2009, Liu 2010, Xu 2010, Vanek 2009, Ohuchi 2009, Fridman 2012, Mladkova 2012, Ma 2014, Van den Bergh 2012, Zhang 2015, Ganu 2013, Coleman 2019]
- 6-week-old Balb/C male mice; Mus musculus [Collinsova 2006]
- 7 to 8-d-old piglets, milk from lactating sows; Sus scrofa [Brosnan 2009]
- C57BL/6J mice; Mus musculus, Mus musculus C57/BL6J [Pajares 2006]
- lamb; Ovis aries [Wang 1991]
- male B57CL/6 mice; Mus musculus [Schaefer 2007]
- recombinant; Homo sapiens [Collinsova 2003]
- rhesus monkey; Macaca mulatta [Rao 1998]
- A0A059PVS2; Myotis ricketti [Zhang 2013]
- Bhmt (O09171); Rattus norvegicus [Gonzalez 2003, Gonzalez 2004, Schaefer 2007]
- Bhmt (O35490); Mus musculus [Lee 2012]
- BHMT (Q93088); Homo sapiens [Garrow 1996, Miller 2005, Ji 2007, Korinek 2013, Selicharova 2013, Picha 2013, Mladkova 2014]
- BHMT (Q93088) (recombinant enzyme); Homo sapiens [Szegedi 2004]
- BHMT (Q95332); Sus scrofa [Garrow 1996]
- Q6EI07 (Q6EI07: fragment); Homo sapiens [Ou 2007]

Reaction and mechanism:
- betaine + L-homocysteine = dimethylglycine + L-methionine (mechanism); Homo sapiens [Awad 1983]
- betaine + L-homocysteine = dimethylglycine + L-methionine (ordered bi-bi mechanism with homocysteine the first substrate to be added and methionine the last product released); Rattus norvegicus [Finkelstein 1972, Finkelstein 1974]

Natural substrates and products:
- L-homocysteine + betaine -> L-methionine + dimethylglycine (reduced BHMT activity in cirrhotic livers may explain the elevated plasma homocysteine levels in cirrhosis); Rattus norvegicus [Forestier 2003]
- L-homocysteine + betaine -> L-methionine + dimethylglycine (the enzyme can be modified by tissue-type transglutaminase and its activity is regulated repressively by the modification, especially by the cross-linking. This regulatory reaction might be involved in the regulation of homocysteine metabolism in the liver); Sus scrofa [Ichikawa 2004]
- N,N,N-trimethylglycine + L-homocysteine -> N,N-dimethylglycine + L-methionine (enzyme cristallin in lens); Macaca mulatta [Rao 1998]
- N,N,N-trimethylglycine + L-homocysteine -> N,N-dimethylglycine + L-methionine (i.e. betaine, involved in betaine metabolism); Rattus norvegicus [Finkelstein 1972]

Substrates and products:
- BHMT can utilize S-methylmethionine as a substrate in vitro with a very low affinity; Mus musculus [Liu 2010]
- betaine + DL-homocysteine <=> dimethylglycine + L-methionine; Homo sapiens [Jiracek 2006]
- dimethylacetothetin + L-homocysteine -> ? + L-methionine; Sus scrofa [Garrow 1996]
- glycinebetaine + L-homocysteine -> ? + L-methionine; Aphanothece halophytica [Incharoensakdi 2000, Waditee 2001]
- L-Asp + dimethylsulfonioacetate -> ?; Mus musculus [Castro 2008]
- L-Asp + dimethylsulfonioacetate -> ? (using the non-physiological methyl donor dimethylsulfonioacetate an O-methylation of Asp is performed by BHMT, but only in the presence of beta-mercaptoethanol); Homo sapiens [Castro 2008]
- L-homocysteine + betaine -> dimethylglycine + L-methionine; Homo sapiens, Mus musculus, Rattus norvegicus [Korinek 2013, Lee 2012, Fridman 2012]
- L-homocysteine + betaine -> L-methionine + dimethylglycine; Sus scrofa, Rattus norvegicus, Homo sapiens, Gallus gallus, Mus musculus [Garrow 1996, Gonzalez 2003, Collinsova 2003, Ichikawa 2004, Ratnam 2006, Schaefer 2007, Pajares 2006, Jiracek 2006, Pillai 2006, Castro 2008, Szegedi 2008, Li 2008, Mercer 2008, Kharbanda 2009, Liu 2010, Vanek 2009, Ohuchi 2009, Mladkova 2014]
- L-homocysteine + betaine -> L-methionine + dimethylglycine (folate-independent remethylation of homocysteine); Rattus norvegicus [Nieman 2006]
- L-homocysteine + betaine -> L-methionine + dimethylglycine (this reaction processes 25% of the cellular L-homocysteine in an in vitro model); Rattus norvegicus [Pajares 2006]
- L-homocysteine + S-methyl-L-methionine -> 2 L-methionine; Homo sapiens [Mladkova 2014]
- L-homocysteine + S-methyl-L-methionine -> ?; Mus musculus, Homo sapiens [Szegedi 2008]
- L-homocysteine + S-methyl-L-methionine -> ? (BHMT-2 uses S-methylmethionine as a methyl donor for the methylation of homocysteine. Unlike BHMT, BHMT-2 can not use betaine); Homo sapiens [Szegedi 2008]
- L-homocysteine + S-methylmethionine -> 2 L-methionine; Homo sapiens [Mladkova 2012]
- L-homocysteine + S-methylmethionine -> ? (BHMT-2 uses S-methylmethionine as a methyl donor for the methylation of homocysteine. Unlike BHMT, BHMT-2 can not use betaine); Mus musculus [Szegedi 2008]
- N,N,N-trimethylglycine + L-homocysteine -> N,N-dimethylglycine + L-methionine; Homo sapiens, Equus caballus, Rattus norvegicus, Rattus norvegicus Sprague-Dawley [Skiba 1987, Finkelstein 1972, Skiba 1982, Lee 1992, Finkelstein 1984]
- N,N,N-trimethylglycine + L-homocysteine -> N,N-dimethylglycine + L-methionine (i.e. betaine, methyl transfer directly from one substrate to the other); Homo sapiens [Awad 1983]

Metals and ions:
- K+ (Km value around 0.1 mM. The presence of potassium ions lowers the apparent KM of the enzyme for homocysteine, but it does not affect the apparent KM for betaine or the apparent kcat for either substrate); Homo sapiens [Mladkova 2014]
- Zinc wild-type enzyme contains zinc. Mutant enzymes H338A, R346A, W352A, R361A, P362A, Y363A, N364A, P365A maintain normal or near-normal ability to bind zinc; Homo sapiens [Szegedi 2004]
- Zn (BHMT-2 is a zinc metalloenzyme); Mus musculus, Homo sapiens [Szegedi 2008]
- Zn (Tyr160 is coordinated to Zn); Rattus norvegicus [Gonzalez 2004]
- Zn2+; Homo sapiens [Pajares 2006, Mladkova 2012]
- Zn2+ (BHMT is a zinc metalloenzyme); Homo sapiens [Szegedi 2008]
- Zn2+ (BHMT-2 is a zinc metalloenzyme); Mus musculus [Szegedi 2008]
- Zn2+ (removal of Zn2+ results in loss of activity, restoration is possible); Homo sapiens [Millian 1998]
- Zn2+ (wild-type enzyme contains catalytic active zinc which is bound by three thiolates and one hydroxyl group. Long-term exposure of BHMT to reducing agent-free buffer results in the slow, irreversible loss of its catalytic Zn and a corresponding loss of activity); Homo sapiens [Castro 2008]

Activators (+):
- after 24 h, Bhmt expression increases 1.53fold under hypoosmotic conditions, Bhmt enzymatic activity is altered under anisoosmotic conditions; Rattus norvegicus [Schaefer 2007]
- choline and methionine do not affect BHMT activity, mRNA expression and immunodetectable protein in the kidney; Rattus norvegicus [Slow 2006]
- diet exhibits elevations of hepatic BHMT activity; Ovis aries [Pajares 2006]
- diet increases BHMT activity with small elevations in expression; Rattus norvegicus [Pajares 2006]
- dietary methionine level does not significantly affect BHMT-dependent homocysteine remethylation or the relative proportion of homocysteine that is remethylated by BHMT, also choline appears to have little impact on BHMT-dependent remethylation; Gallus gallus [Pillai 2006]
- taurine, cysteic acid, cysteine sulfinate, sulfate, glycine, L-serine, L-threonine do not affect activity; Rattus norvegicus [Finkelstein 1972]
- triamcinolone increases the level and rate of BHMT mRNA synthesis in H4IIE cells; Rattus norvegicus [Ratnam 2006]
- beta-mercaptoethanol (using a redox-inert methyl acceptor, it is shown that BHMT requires a thiol reducing agent for activity. Short-term exposure of BHMT to reducing agent-free buffer inactivates the enzyme without causing any loss of its catalytic zinc. Activity can be completely restored by the re-addition of a thiol reducing agent); Homo sapiens [Castro 2008]
- betaine; Rattus norvegicus [Pajares 2006]
- betaine (elevations in the liver activity); Sus scrofa [Pajares 2006]
- betaine (only slightly increased homocysteine remethylation in response to addition of betaine to diets containing 0.07 and 0.24% supplemental methionine); Gallus gallus [Pillai 2006]
- betaine (together with methionine restriction induces hepatic BHMT 4fold compared with methionine restriction alone, BHMT mRNAlevel is also increased by 3fold by betaine supplementation of methionine-replete diets); Rattus norvegicus [Sparks 2006]
- casein (included in liquid diets); Rattus norvegicus [Pajares 2006]
- choline; Rattus norvegicus [Pajares 2006]
- choline (elevations in the liver activity, whereas it has no effect in the renal enzyme); Sus scrofa [Pajares 2006]
- choline (liver BHMT activity is 1.3fold higher in rats fed the methionine deficient diet containing choline than in rats fed the methionine-adequate diet containing supplemental choline); Rattus norvegicus [Slow 2006]
- cystine; Rattus norvegicus [Pajares 2006]
- D-cysteine (increase of product formation); Rattus norvegicus [Finkelstein 1972]
- dithiothreitol; Rattus norvegicus [Finkelstein 1972]
- ethanol (included in liquid diets); Rattus norvegicus [Pajares 2006]
- ethanol (increases in BHMT activity are only observed when 4-methylpyrazole is included in the treatment); Mesocricetus auratus [Pajares 2006]
- Insulin (is effective in counteracting the stimulation of BHMT activity and mRNA levels produced by triamcinolone in rat hepatoma H4IIE cells); Rattus norvegicus [Pajares 2006]
- L-cysteine (stimulation at low concentration); Rattus norvegicus [Finkelstein 1972]
- L-methionine (independent of dietary choline, supplemental methionine increases hepatic BHMT activity by ca. 30%); Rattus norvegicus [Slow 2006]
- methionine; Rattus norvegicus [Pajares 2006]
- S-[(2R)-2-amino-2-carboxyethyl]-L-homocysteine; Rattus norvegicus [Finkelstein 1972]
- streptozotocin (increases BHMT activity and mRNA levels in the liver); Rattus norvegicus [Ratnam 2006]
- Triamcinolone; Rattus norvegicus [Pajares 2006]

Inhibitors (-):
- S-adenosylmethionine decreases BHMT mRNA levels in dose- and time-dependent manner, down-regulates BHMT expression in part by inducing nuclear factor kappaB, which acts as a repressor for the human BHMT gene, the inhibitor is nuclear factor kappaB dependent. 5'-methylthioadenosine decreases BHMT mRNA levels in dose- and time-dependent manner, down-regulates BHMT expression in part by inducing nuclear factor kappaB, which acts as a repressor for the human BHMT gene, the inhibitor has nuclear factor kappaB dependent and -independent mechanisms; Homo sapiens [Ou 2007]
- hyperosmotic NaCl, hyperosmotic raffinose but not hyperosmotic urea suppresses Bhmt mRNA expression, suggesting that cell shrinkage rather than increased ionic strength or hyperosmolarity per se is the trigger, osmosensitivity of Bhmt mRNA expression is impaired by inhibitors of tyrosine kinases and cyclic nucleotide-dependent kinases; Rattus norvegicus [Schaefer 2007]
- hypertonicity induces a decrease in BHMT mRNA and protein levels in liver and kidney; Cavia porcellus [Pajares 2006]
- insulin decreases the abundance of BHMT mRNA and the rate of de novo mRNA transcription of the gene in H4IIE cells, plays a direct role in the regulation of BHMT transcription; Rattus norvegicus [Ratnam 2006]
- no inhibition by Ac-Val-DL-Ala-psi[(PO2-)-CH2]-DL-Leu-Cys-NH2, Ac-DL-Ala-psi[(PO2-)-CH2]-DL-Leu-NH2, Ac-Val-DL-Ala-psi[(PO2-)-CH2]-DL-Leu-His; Homo sapiens [Collinsova 2003]
- no inhibition by sarcosine; Homo sapiens [Skiba 1987]
- no inhibition by sarcosine; not inhibitory: S-(gamma-carboxypropyl)-DL-homocysteine, S-(beta-carboxyethyl)-DL-homocysteine; Homo sapiens [Awad 1983]
- not inhibited by (R)-5-(2-amino-2-carboxy-ethylsulfanyl)-pentanoic acid, (R,S)-4-allylsulfanyl-2-amino-butyric acid and (R,S)-2-amino-4-[(phosphonomethyl-carbamoyl)-methylsulfanyl]-butyric acid ester; Homo sapiens [Jiracek 2006]
- not inhibited by (RS)-2-[[(3-amino-3-carboxypropylthio)methyl]dimethylammonium] acetate and (RS)-2-amino-4-[2-(2-carboxyethylamino)ethylthio]butanoic acid; Homo sapiens [Vanek 2009]
- not inhibitory: methionine or ethionine; product inhibition; Homo sapiens [Skiba 1982]
- not inhibitory: taurine, cysteic acid, cysteine sulfinate, sulfate, glycine, L-serine, L-threonine; product inhibition; Rattus norvegicus [Finkelstein 1972]
- osmosensitivity of Bhmt mRNA expression; Mus musculus [Schaefer 2007]
- product inhibition; Rattus norvegicus [Finkelstein 1984]
- (2S,11RS)-5-thia-2,11-diamino-8,8-dimethyldodecanedioic acid (more than 90% inhibition at 0.02 mM); Homo sapiens [Mladkova 2012]
- (2S,11RS)-5-thia-2,11-diaminododecanedioic acid (about 60% inhibition at 0.02 mM); Homo sapiens [Mladkova 2012]
- (2S,11S)-5,8-dithia-2,11-diaminododecanedioic acid (about 60% inhibition at 0.02 mM); Homo sapiens [Mladkova 2012]
- (2S,5RS,8RS,11S)-5,8-dithia-2,11-diaminododecanedioic acid 5,8-dioxide (about 20% inhibition at 0.02 mM); Homo sapiens [Mladkova 2012]
- (2S,8RS,11RS)-5-thia-2,11-diamino-8-methyldodecanedioic acid (competitive, more than 90% inhibition at 0.02 mM); Homo sapiens [Mladkova 2012]
- (R,S)-2-(3-amino-3-carboxy-propylsulfanyl)-benzoic acid (ca. 43% inhibition at 0.02 mM); Homo sapiens [Jiracek 2006]
- (R,S)-2-amino-4-(2-carboxy-ethyldisulfanyl)-butyric acid (ca. 30% inhibition at 0.02 mM); Homo sapiens [Jiracek 2006]
- (R,S)-2-amino-4-(2-carboxymethylsulfanyl-ethylsulfanyl)-butyric acid (100% inhibition at 0.02 mM, very potent inhibitor and one of the strongest ever reported); Homo sapiens [Jiracek 2006]
- (R,S)-2-amino-4-(2-carboxymethylsulfinyl-ethylsulfanyl)-butyric acid (ca. 90% inhibition at 0.02 mM); Homo sapiens [Jiracek 2006]
- (R,S)-2-amino-4-(2-phosphonomethoxy-ethylsulfanyl)-butyrate (ca. 26% inhibition at 0.02 mM); Homo sapiens [Jiracek 2006]
- (R,S)-2-amino-4-(3-carboxy-propylsulfanyl)-butyric acid (ca. 20% inhibition at 0.02 mM); Homo sapiens [Jiracek 2006]
- (R,S)-2-amino-4-(4-carboxymethyl-benzylsulfanyl)-butyric acid (ca. 10% inhibition at 0.02 mM); Homo sapiens [Jiracek 2006]
- (R,S)-2-amino-4-(4-phosphono-butylsulfanyl)-butyric acid (ca. 98% inhibition at 0.02 mM); Homo sapiens [Jiracek 2006]
- (R,S)-2-amino-4-[(phosphonomethyl-carbamoyl)-methylsulfanyl]-butyrate (ca. 9% inhibition at 0.02 mM); Homo sapiens [Jiracek 2006]
- (R,S)-2-amino-4-methylsulfanylmethylsulfanyl-butyric acid (ca. 21% inhibition at 0.02 mM); Homo sapiens [Jiracek 2006]
- (R,S)-3-(3-amino-3-carboxy-propylsulfanyl)-benzoic acid (ca. 13% inhibition at 0.02 mM); Homo sapiens [Jiracek 2006]
- (R,S)-4-(3-amino-3-carboxy-propylsulfanyl)-benzoic acid (ca. 99% inhibition at 0.02 mM); Homo sapiens [Jiracek 2006]
- (R,S)-5-(3-amino-3-carboxy-propylsulfanyl)-pentanoic acid (100% inhibition at 0.02 mM, very potent inhibitor and one of the strongest ever reported, competitive inhibition with respect to betaine binding); Homo sapiens [Jiracek 2006]
- (R,S)-5-(3-amino-3-carboxy-propylsulfinyl)-pentanoic acid (ca. 97% inhibition at 0.02 mM); Homo sapiens [Jiracek 2006]
- (R,S)-5-(3-amino-3-carboxy-propylsulfonyl)-pentanoic acid (ca. 29% inhibition at 0.02 mM); Homo sapiens [Jiracek 2006]
- (R,S)-5-(3-amino-3-carboxypropylsulfanyl)-pentanoic acid; Mus musculus [Lee 2012]
- (R,S)-6-(3-amino-3-carboxy-propylsulfanyl)-hexanoic acid (100% inhibition at 0.02 mM, very potent inhibitor and one of the strongest ever reported); Homo sapiens [Jiracek 2006]
- (R,S,R,S)-2-amino-4-(2-amino-2-carboxy-ethylsulfinyl)-butyric acid (ca. 10% inhibition at 0.02 mM); Homo sapiens [Jiracek 2006]
- (RS)-2-[[2-(3-amino-3-carboxypropylthio)ethyl]dimethylammonium]acetate (23.8% inhibition at 0.02 mM); Homo sapiens [Vanek 2009]
- (RS)-2-[[3-(3-amino-3-carboxypropylthio)propyl]dimethylammonio]acetate (3.3% inhibition at 0.02 mM); Homo sapiens [Vanek 2009]
- (RS)-2-amino-4-[(2-carboxyethylthio)methylthio]butanoic acid (97.6% inhibition at 0.02 mM); Homo sapiens [Vanek 2009]
- (RS)-2-amino-4-[(3-carboxypropyl)disulfanyl]butanoic acid (19.1% inhibition at 0.02 mM); Homo sapiens [Vanek 2009]
- (RS)-2-amino-4-[2-(carboxymethylamino)ethylthio]butanoic acid (37.1% inhibition at 0.02 mM); Homo sapiens [Vanek 2009]
- (RS)-2-amino-4-[2-(R)-(1-carboxyethylamino)ethylthio]butanoic acid (15.5% inhibition at 0.02 mM); Homo sapiens [Vanek 2009]
- (RS)-2-amino-4-[2-(S)-(1-carboxyethylamino)ethylthio]butanoic acid (19.8% inhibition at 0.02 mM); Homo sapiens [Vanek 2009]
- (RS)-2-amino-4-[2-[(carboxymethyl)(methyl)amino]ethylthio]-butanoic acid (98.5% inhibition at 0.02 mM); Homo sapiens [Vanek 2009]
- (RS)-2-amino-4-[3-[(carboxymethyl)(methyl)amino]propylthio]butanoic acid (79.01% inhibition at 0.02 mM); Homo sapiens [Vanek 2009]
- (RS)-2-amino-5-(3-carboxypropylthio)pentanoic acid (5.4% inhibition at 0.02 mM); Homo sapiens [Vanek 2009]
- (RS)-2-aminodecanedioic acid (2.11% inhibition at 0.02 mM); Homo sapiens [Vanek 2009]
- (RS)-5-(3-amino-3-carboxypropoxy)pentanoic acid (9.8% inhibition at 0.02 mM); Homo sapiens [Vanek 2009]
- (RS)-5-(3-amino-3-carboxypropylselanyl)pentanoic acid (complete inhibition at 0.02 mM); Homo sapiens [Vanek 2009]
- (RS)-5-(3-amino-3-carboxypropylthio)-3,3-dimethylpentanoic acid (highly potent inhibitor of BHMT, complete inhibition at 0.02 mM); Homo sapiens [Vanek 2009]
- (RS)-5-(3-amino-3-carboxypropylthio)-3-methylpentanoic acid (highly potent inhibitor of BHMT, complete inhibition at 0.02 mM); Homo sapiens [Vanek 2009]
- 3,3-Dimethylbutyrate (competitive to betaine); Homo sapiens [Skiba 1987, Skiba 1982]
- 5-(3-amino-3-carboxy-propylsulfanyl)-pentanoic acid; Homo sapiens [Picha 2013]
- 5-[(3-amino-3-carboxypropyl)sulfanyl]pentanoic acid (complete inhibition at 0.02 mM); Homo sapiens [Vanek 2009]
- 5-[3-(R,S)-3-amino-3-(hydroxyphosphorylpropyl)sulfanyl]-3,3-dimethylpentanoic acid; Homo sapiens [Picha 2013]
- 5-[3-(R,S)-3-amino-3-(hydroxyphosphorylpropyl)sulfanyl]pentanoic acid; Homo sapiens [Picha 2013]
- Ac-Val-Ala-Leu-His-NH2 (0.1 mM, 25.9% inhibition); Homo sapiens [Collinsova 2003]
- Ac-Val-DL-Ala-psi[(PO2-)-CH2]-DL-Leu-His-NH2 (0.1 mM, 57.4% inhibition); Homo sapiens [Collinsova 2003]
- Ac-Val-DL-Phe-psi[(PO2-)-CH2]-DL-Ala-His-NH2 (0.1 mM, 8.7% inhibition); Homo sapiens [Collinsova 2003]
- Ac-Val-DL-Phe-psi[(PO2-)-CH2]-DL-Leu-His-NH2 (0.1 mM, 53.7% inhibition); Homo sapiens [Collinsova 2003]
- actinomycin D (leads to a decay of Bhmt mRNA, irrespective of the ambient osmolarity, at 120 min after addition, Bhmt mRNA levels are significantly decreased under hyperosmotic conditions, compared with the Bhmt mRNA levels found under the respective normo- or hypoosmotic condition); Rattus norvegicus [Schaefer 2007]
- AdoMet (weak inhibitor, at 2 mM: 24% inhibition); Homo sapiens [Szegedi 2008]
- AdoMet (weak inhibitor, at 2.5 mM: 15% inhibition); Mus musculus [Szegedi 2008]
- Betaine aldehyde (100% inhibition at 2.5 mM); Aphanothece halophytica [Waditee 2001]
- Butyrate; Homo sapiens [Awad 1983]
- Butyrate (moderate, competitive to betaine); Homo sapiens [Skiba 1987]
- choline (60% inhibition at 5 mM); Aphanothece halophytica [Waditee 2001]
- D-Cystine; Rattus norvegicus [Finkelstein 1972]
- dimethylglycine (at 0.2 mM: 80% inhibition, at 2 mM: 97% inhibition; weak inhibitor, at 2 mM: 11% inhibition); Homo sapiens [Szegedi 2008]
- dimethylglycine (at 0.25 mM: 64% inhibition, at 2.5 mM: 95% inhibition; weak inhibitor, at 2.5 mM: 19% inhibition); Mus musculus [Szegedi 2008]
- dimethylsulfonioacetate (at 0.25 mM: 29% inhibition, at 2.5 mM: 82% inhibition); Mus musculus [Szegedi 2008]
- dimethylsulfonioacetate (at 2 mM: 79% inhibition; weak inhibitor, at 2 mM: 20% inhibition); Homo sapiens [Szegedi 2008]
- dimethylsulfoniopropionate (weak inhibitor, at 2 mM: 29% inhibition); Homo sapiens [Szegedi 2008]
- dimethylsulfoniopropionate (weak inhibitor, at 2.5 mM: 11% inhibition; weak inhibitor, at 2.5 mM: 17% inhibition); Mus musculus [Szegedi 2008]

References:
[Wang 1991] Wang, J.; Dudman, N.P.; Lynch, J.; Wilcken, D.E.L. Betaine:homocysteine methyltransferase - a new assay for the liver enzyme and its absence from human skin fibroblasts and peripheral blood lymphocytes (1991), Clin. Chim. Acta, 204, 239-249.
[Skiba 1987] Skiba, W.E.; Wells, M.S.; Mangum, J.H.; Awad, W.M. Betaine-homocysteine S-methyltransferase (human) (1987), Methods Enzymol., 143, 384-388.
[Finkelstein 1972] Finkelstein, J.D.; Harris, B.J.; Kyle, W.E. Methionine metabolism in mammals: kinetic study of betaine-homocysteine methyltransferase (1972), Arch. Biochem. Biophys., 153, 320-324.
[Skiba 1982] Skiba, W.E.; Taylor, M.P.; Wells, M.S.; Mangum, J.H.; Awad, W.M. Human hepatic methionine biosynthesis. Purification and characterization of betaine:homocysteine S-methyltransferase (1982), J. Biol. Chem., 257, 14944-14948.
[Lee 1992] Lee, K.H.; Cava, M.; Amiri, P.; Ottoboni, T.; Lindquist, R.N. Betaine:homocysteine methyltransferase from rat liver: purification and inhibition by a boronic acid substrate analog (1992), Arch. Biochem. Biophys., 292, 77-86.
[Finkelstein 1984] Finkelstein, J.D.; Martin, J.J. Inactivation of betaine-homocysteine methyltransferase by adenosylmethionine and adenosylethionine (1984), Biochem. Biophys. Res. Commun., 118, 14-19.
[Awad 1983] Awad, W.M.; Whitney, P.L.; Skiba, W.E.; Mangum, J.H.; Wells, M.S. Evidence for direct methyl transfer in betaine: homocysteine S-methyl-transferase (1983), J. Biol. Chem., 258, 12790-12792.
[Finkelstein 1974] Finkelstein, J.D.; Kyle, W.E.; Harris, B.J. Methionine metabolism in mammals: regulatory effects of S-adenosylhomocysteine (1974), Arch. Biochem. Biophys., 165, 774-779.
[Gonzalez 2002] Gonzalez, B.; Pajares, M.A.; Too, H.P.; Garrido, F.; Blundell, T.L.; Sanz-Aparicio, J. Crystallization and preliminary x-ray study of recombinant betaine-homocysteine S-methyltransferase from rat liver (2002), Acta Crystallogr. Sect. D, 58, 1507-1510.
[Bose 2001] Bose, N.; Momany, C. Crystallization and preliminary x-ray crystallographic studies of recombinant human betaine-homocysteine S-methyltransferase (2001), Acta Crystallogr. Sect. D, 57, 431-433.
[Millian 1998] Millian, N.S.; Garrow, T.A. Human betaine-homocysteine methyltransferase is a zinc metalloenzyme (1998), Arch. Biochem. Biophys., 356, 93-98.
[Emmert 1996] Emmert, J.L.; Garrow, T.A.; Baker, D.H. Hepatic betaine-homocysteine methyltransferase activity in the chicken is influenced by dietary intake of sulfur amino acids, choline and betaine (1996), J. Nutr., 126, 2050-2058.
[Garrow 1996] Garrow, T.A. Purification, kinetic properties, and cDNA cloning of mammalian betaine-homocysteine methyltransferase (1996), J. Biol. Chem., 271, 22831-22838.
[Rao 1998] Rao, P.V.; Garrow, T.A.; John, F.; Garland, D.; Millian, N.S.; Zigler, J.S., Jr. Betaine-homocysteine methyltransferase is a developmentally regulated enzyme crystallin in rhesus monkey lens (1998), J. Biol. Chem., 273, 30669-30674.
[Breksa 1999] Breksa, A.P.; Garrow, T.A. Recombinant human liver betaine-homocysteine S-methyltransferase: Identification of three cysteine residues critical for zinc binding (1999), Biochemistry, 38, 13991-13998.
[Incharoensakdi 2000] Incharoensakdi, A.; Waditee, R. Degradation of glycinebetaine by betaine-homocysteine methyltransferase in Aphanothece halophytica: effect of salt downshock and starvation (2000), Curr. Microbiol., 41, 227-231.
[Waditee 2001] Waditee, R.; Incharoensakdi, A. Purification and kinetic properties of betaine-homocysteine methyltransferase from Aphanothece halophytica (2001), Curr. Microbiol., 43, 107-111.
[Bose 2002] Bose, N.; Greenspan, P.; Momany, C. Expression of recombinant human betaine:homocysteine S-methyltransferase for x-ray crystallographic studies and further characterization of interaction with S-adenosylmethionine (2002), Protein Expr. Purif., 25, 73-80.
[Delgado-Reyes 2001] Delgado-Reyes, C.V.; Wallig, M.A.; Garrow, T.A. Immunohistochemical detection of betaine-homocysteine S-methyltransferase in human, pig, and rat liver and kidney (2001), Arch. Biochem. Biophys., 393, 184-186.
[Breksa 2002] Breksa, A.P.; Garrow, T.A. Random mutagenesis of the zinc-binding motif of betaine-homocysteine methyltransferase reveals that Gly214 Is essential (2002), Arch. Biochem. Biophys., 399, 73-80.
[Delgado-Reyes 2005] Delgado-Reyes, C.V.; Garrow, T.A. High sodium chloride intake decreases betaine-homocysteine S-methyltransferase expression in guinea pig liver and kidney (2005), Am. J. Physiol., 288, R182-187.
[Szegedi 2004] Szegedi, S.S.; Garrow, T.A. Oligomerization is required for betaine-homocysteine S-methyltransferase function (2004), Arch. Biochem. Biophys., 426, 32-42.
[Gonzalez 2003] Gonzalez, B.; Campillo, N.; Garrido, F.; Gasset, M.; Sanz-Aparicio, J.; Pajares, M.A. Active-site-mutagenesis study of rat liver betaine-homocysteine S-methyltransferase (2003), Biochem. J., 370, 945-952.
[Garrido 2005] Garrido, F.; Gasset, M.; Sanz-Aparicio, J.; Alfonso, C.; Pajares, M.A. Rat liver betaine homocysteine S-methyltransferase equilibrium unfolding: insights into intermediate structure through tryptophan substitutions (2005), Biochem. J., 391, 589-599.
[Miller 2005] Miller, C.M.; Szegedi, S.S.; Garrow, T.A. Conformation-dependent inactivation of human betaine-homocysteine S-methyltransferase by hydrogen peroxide in vitro (2005), Biochem. J., 392, 443-448.
[Forestier 2003] Forestier, M.; Banninger, R.; Reichen, J.; Solioz, M. Betaine homocysteine methyltransferase: gene cloning and expression analysis in rat liver cirrhosis (2003), Biochim. Biophys. Acta, 1638, 29-34.
[Collinsova 2003] Collinsova, M.; Castro, C.; Garrow, T.A.; Yiotakis, A.; Dive, V.; Jiracek, J. Combining combinatorial chemistry and affinity chromatography: highly selective inhibitors of human betaine: homocysteine S-methyltransferase (2003), Chem. Biol., 10, 113-122.
[Ichikawa 2004] Ichikawa, A.; Ohashi, Y.; Terada, S.; Natsuka, S.; Ikura, K. In vitro modification of betaine-homocysteine S-methyltransferase by tissue-type transglutaminase (2004), Int. J. Biochem. Cell Biol., 36, 1981-1992.
[Gonzalez 2004] Gonzalez, B.; Pajares, M.A.; Martinez-Ripoll, M.; Blundell, T.L.; Sanz-Aparicio, J. Crystal structure of rat liver betaine homocysteine S-methyltransferase reveals new oligomerization features and conformational changes upon substrate binding (2004), J. Mol. Biol., 338, 771-782.
[Ratnam 2006] Ratnam, S.; Wijekoon, E.P.; Hall, B.; Garrow, T.A.; Brosnan, M.E.; Brosnan, J.T. Effects of diabetes and insulin on betaine-homocysteine S-methyltransferase expression in rat liver (2006), Am. J. Physiol. Endocrinol. Metab., 290, E933-E939.
[Nieman 2006] Nieman, K.M.; Hartz, C.S.; Szegedi, S.S.; Garrow, T.A.; Sparks, J.D.; Schalinske, K.L. Folate status modulates the induction of hepatic glycine N-methyltransferase and homocysteine metabolism in diabetic rats (2006), Am. J. Physiol. Endocrinol. Metab., 291, E1235-E1242.
[Schaefer 2007] Schaefer, C.; Hoffmann, L.; Heldt, K.; Lornejad-Schaefer, M.R.; Brauers, G.; Gehrmann, T.; Garrow, T.A.; Haeussinger, D.; Mayatepek, E.; Schwahn, B.C.; Schliess, F. Osmotic regulation of betaine homocysteine-S-methyltransferase expression in H4IIE rat hepatoma cells (2007), Am. J. Physiol. Gastrointest. Liver Physiol., 292, G1089-G1098.
[Sparks 2006] Sparks, J.D.; Collins, H.L.; Chirieac, D.V.; Cianci, J.; Jokinen, J.; Sowden, M.P.; Galloway, C.A.; Sparks, C.E. Hepatic very-low-density lipoprotein and apolipoprotein B production are increased following in vivo induction of betaine-homocysteine S-methyltransferase (2006), Biochem. J., 395, 363-371.
[Ou 2007] Ou, X.; Yang, H.; Ramani, K.; Ara, A.I.; Chen, H.; Mato, J.M.; Lu, S.C. Inhibition of human betaine-homocysteine methyltransferase expression by S-adenosylmethionine and methylthioadenosine (2007), Biochem. J., 401, 87-96.
[Pajares 2006] Pajares, M.A.; Perez-Sala, D. Betaine homocysteine S-methyltransferase: just a regulator of homocysteine metabolism? (2006), Cell. Mol. Life Sci., 63, 2792-2803.
[Jiracek 2006] Jiracek, J.; Collinsova, M.; Rosenberg, I.; Budesinsky, M.; Protivinska, E.; Netusilova, H.; Garrow, T.A. S-alkylated homocysteine derivatives: new inhibitors of human betaine-homocysteine S-methyltransferase (2006), J. Med. Chem., 49, 3982-3989.
[Collinsova 2006] Collinsova, M.; Strakova, J.; Jiracek, J.; Garrow, T.A. Inhibition of betaine-homocysteine S-methyltransferase causes hyperhomocysteinemia in mice (2006), J. Nutr., 136, 1493-1497.
[Slow 2006] Slow, S.; Garrow, T.A. Liver choline dehydrogenase and kidney betaine-homocysteine methyltransferase expression are not affected by methionine or choline intake in growing rats (2006), J. Nutr., 136, 2279-2283.
[Pillai 2006] Pillai, P.B.; Fanatico, A.C.; Beers, K.W.; Blair, M.E.; Emmert, J.L. Homocysteine remethylation in young broilers fed varying levels of methionine, choline, and betaine (2006), Poult. Sci., 85, 90-95.
[Ji 2008] Ji, C.; Shinohara, M.; Vance, D.; Than, T.A.; Ookhtens, M.; Chan, C.; Kaplowitz, N. Effect of transgenic extrahepatic expression of betaine-homocysteine methyltransferase on alcohol or homocysteine-induced fatty liver (2008), Alcohol. Clin. Exp. Res., 32, 1049-1058.
[Castro 2008] Castro, C.; Millian, N.S.; Garrow, T.A. Liver betaine-homocysteine S-methyltransferase activity undergoes a redox switch at the active site zinc (2008), Arch. Biochem. Biophys., 472, 26-33.
[Ji 2007] Ji, C.; Shinohara, M.; Kuhlenkamp, J.; Chan, C.; Kaplowitz, N. Mechanisms of protection by the betaine-homocysteine methyltransferase/betaine system in HepG2 cells and primary mouse hepatocytes (2007), Hepatology, 46, 1586-1596.
[Szegedi 2008] Szegedi, S.S.; Castro, C.C.; Koutmos, M.; Garrow, T.A. Betaine-homocysteine S-methyltransferase-2 is an S-methylmethionine-homocysteine methyltransferase (2008), J. Biol. Chem., 283, 8939-8945.
[Ananth 2007] Ananth, C.V.; Elsasser, D.A.; Kinzler, W.L.; Peltier, M.R.; Getahun, D.; Leclerc, D.; Rozen, R.R.; Rozen, R.R. Polymorphisms in methionine synthase reductase and betaine-homocysteine S-methyltransferase genes: risk of placental abruption (2007), Mol. Genet. Metab., 91, 104-110.
[Li 2008] Li, F.; Feng, Q.; Lee, C.; Wang, S.; Pelleymounter, L.L.; Moon, I.; Eckloff, B.W.; Wieben, E.D.; Schaid, D.J.; Yee, V.; Weinshilboum, R.M. Human betaine-homocysteine methyltransferase (BHMT) and BHMT2: common gene sequence variation and functional characterization (2008), Mol. Genet. Metab., 94, 326-335.
[Mercer 2008] Mercer, C.; Kaliappan, A.; Dennis, P. Macroautophagy-dependent, intralysosomal cleavage of a betaine homocysteine methyltransferase fusion protein requires stable multimerization (2008), Autophagy, 4, 185-194.
[Kharbanda 2009] Kharbanda, K.K.; Vigneswara, V.; McVicker, B.L.; Newlaczyl, A.U.; Bailey, K.; Tuma, D.; Ray, D.E.; Carter, W.G. Proteomics reveal a concerted upregulation of methionine metabolic pathway enzymes, and downregulation of carbonic anhydrase-III, in betaine supplemented ethanol-fed rats (2009), Biochem. Biophys. Res. Commun., 381, 523-527.
[Liu 2010] Liu, H.H.; Lu, P.; Guo, Y.; Farrell, E.; Zhang, X.; Zheng, M.; Bosano, B.; Zhang, Z.; Allard, J.; Liao, G.; Fu, S.; Chen, J.; Dolim, K.; Kuroda, A.; Usuka, J.; Cheng, J.; Tao, W.; Welch, K.; Liu, Y.; Pease, J.; de Keczer, S.A.; Masjedizadeh, M.; Hu, J.S.; Weller, P.; Garrow, T.; Peltz, G. An integrative genomic analysis identifies Bhmt2 as a diet-dependent genetic factor protecting against acetaminophen-induced liver toxicity (2010), Genome Res., 20, 28-35.
[Xu 2010] Xu, Y.Y.; Guan, D.Y.; Yang, M.; Wang, H.; Shen, Z.H. All-trans-retinoic acid intensifies endoplasmic reticulum stress in N-acetylglucosaminyltransferase V repressed human hepatocarcinoma cells by perturbing homocysteine metabolism (2010), J. Cell. Biochem., 109, 468-477.
[Vanek 2009] Vanek, V.; Budesinsky, M.; Kabeleova, P.; Sanda, M.; Kozisek, M.; Hanclova, I.; Mladkova, J.; Brynda, J.; Rosenberg, I.; Koutmos, M.; Garrow, T.A.; Jiracek, J. Structure-activity study of new inhibitors of human betaine-homocysteine S-methyltransferase (2009), J. Med. Chem., 52, 3652-3665.
[Ohuchi 2009] Ohuchi, S.; Morita, T.; Mori, M.; Sugiyama, K. Hepatic cystathionine beta-synthase activity does not increase in response to methionine supplementation in rats fed a low casein diet: association with plasma homocysteine concentrations (2009), J. Nutr. Sci. Vitaminol., 55, 178-185.
[Brosnan 2009] Brosnan, J.T.; Wijekoon, E.P.; Warford-Woolgar, L.; Trottier, N.L.; Brosnan, M.E.; Brunton, J.A.; Bertolo, R.F. Creatine synthesis is a major metabolic process in neonatal piglets and has important implications for amino acid metabolism and methyl balance (2009), J. Nutr., 139, 1292-1297.
[Korinek 2013] Korinek, M.; Sistek, V.; Mladkova, J.; Mikes, P.; Jiracek, J.; Selicharova, I. Quantification of homocysteine-related metabolites and the role of betaine-homocysteine S-methyltransferase in HepG2 cells (2013), Biomed. Chromatogr., 27, 111-121.
[Lee 2012] Lee, M.B.; Kooistra, M.; Zhang, B.; Slow, S.; Fortier, A.L.; Garrow, T.A.; Lever, M.; Trasler, J.M.; Baltz, J.M. Betaine homocysteine methyltransferase is active in the mouse blastocyst and promotes inner cell mass development (2012), J. Biol. Chem., 287, 33094-33103.
[Fridman 2012] Fridman, O.; Morales, A.V.; Bortoni, L.E.; Turk-Noceto, P.C.; Prieto, E.A. Corticoadrenal activity in rat regulates betaine-homocysteine S-methyltransferase expression with opposite effects in liver and kidney (2012), J. Biosci., 37, 115-123.
[Mladkova 2012] Mladkova, J.; Vanek, V.; Budesinsky, M.; Elbert, T.; Demianova, Z.; Garrow, T.A.; Jiracek, J. Double-headed sulfur-linked amino acids as first inhibitors for betaine-homocysteine S-methyltransferase 2 (2012), J. Med. Chem., 55, 6822-6831.
[Selicharova 2013] Selicharova, I.; Korinek, M.; Demianova, Z.; Chrudinova, M.; Mladkova, J.; Jiracek, J. Effects of hyperhomocysteinemia and betaine-homocysteine S-methyltransferase inhibition on hepatocyte metabolites and the proteome (2013), Biochim. Biophys. Acta, 1834, 1596-1606.
[Ma 2014] Ma, H.; Ning, J.; Jin, X.; Mao, C.; Bu, X.; Wang, M.; Liu, H.; Wang, K.; Lausted, C.; Hood, L.; Chen, J.; Hu, Z. Betaine homocysteine methyltransferase (BHMT) as a specific and sensitive blood marker for acute liver injury (2014), Biomarkers, 19, 578-584.
[Van den Bergh 2012] Van den Bergh, K.; Vercammen, M.; Regenass, S.; Derua, R.; Vermeersch, P.; Pokreisz, P.; Ocmant, A.; de Beeck, K.; Janssens, S.; Waelkens, E.; Bossuyt, X. Betaine homocysteine methyl transferase 1, a novel auto-antigen associated with anti-Golgi immune reactivity (2012), Clin. Chim. Acta, 413, 105-108.
[Picha 2013] Picha, J.; Vanek, V.; Budesinsky, M.; Mladkova, J.; Garrow, T.A.; Jiracek, J. The development of a new class of inhibitors for betaine-homocysteine S-methyltransferase (2013), Eur. J. Med. Chem., 65, 256-275.
[Zhang 2015] Zhang, B.; Denomme, M.M.; White, C.R.; Leung, K.Y.; Lee, M.B.; Greene, N.D.; Mann, M.R.; Trasler, J.M.; Baltz, J.M. Both the folate cycle and betaine-homocysteine methyltransferase contribute methyl groups for DNA methylation in mouse blastocysts (2015), FASEB J., 29, 1069-1079.
[Ganu 2013] Ganu, R.; Garrow, T.; Koutmos, M.; Rund, L.; Schook, L.B. Splicing variants of the porcine betaine-homocysteine S-methyltransferase gene: implications for mammalian metabolism (2013), Gene, 529, 228-237.
[Zhang 2013] Zhang, Y.; Zhu, T.; Wang, L.; Pan, Y.; Zhang, S. Homocysteine homeostasis and betaine-homocysteine S-methyltransferase expression in the brain of hibernating bats (2013), PLoS ONE, 8, e85632.
[Mladkova 2014] Mladkova, J.; Hladilkova, J.; Diamond, C.E.; Tryon, K.; Yamada, K.; Garrow, T.A.; Jungwirth, P.; Koutmos, M.; Jiracek, J. Specific potassium ion interactions facilitate homocysteine binding to betaine-homocysteine S-methyltransferase (2014), Proteins, 82, 2552-2564.
[Coleman 2019] Coleman, D.N.; Vailati-Riboni, M.; Elolimy, A.A.; Cardoso, F.C.; Rodriguez-Zas, S.L.; Miura, M.; Pan, Y.X.; Loor, J.J. Hepatic betaine-homocysteine methyltransferase and methionine synthase activity and intermediates of the methionine cycle are altered by choline supply during negative energy balance in Holstein cows (2019), J. Dairy Sci., 102, 8305-8318 .